Organism: Oryctolagus cuniculus
Source: iPTMnet
Note: the organism is that of the substrates

Substrates (phosphorylation sites) (1):
- SLC9A3 (solute carrier family 9 member A3): S663 (UniProt); PMID 15888551

Enzyme: SGK1
